Organism: Mus musculus

Ligands in cell-cell communication lists:
- Allopregnanolone: listed by MEBOCOST; metabolite receptor
- GABA (made or released through Gad1+Gad2+Slc32a1): listed by NeuronChatDB; Neurotransmitter
- Nptn (Neuroplastin): listed by NicheNet v1; predicted
- Tetrahydrodeoxycorticosterone: listed by MEBOCOST; metabolite receptor
- Zinc: listed by MEBOCOST; metabolite receptor
- gamma-Aminobutyric acid: listed by MEBOCOST; metabolite receptor

Receptor: Gabra5
Protein name: Gamma-aminobutyric acid receptor subunit alpha-5